# gcaD to ctc operon

Organism: Bacillus subtilis 168
Source: SubtiWiki

Genes in order:
1. gcaD (BSU_00500): bifunctional N-acetylglucosamine-1-phosphate
2. prs (BSU_00510): phosphoribosylpyrophosphate synthetase
3. ctc (BSU_00520): ribosomal protein BL25

Sigma factor: sigA
Negative regulation: stringent response
